Kinetic measurements of one enzymatic reaction
Hordeum vulgare: alpha-amylase (EC 3.2.1.1). Source: Barley malt-alpha-amylase. Purification, action pattern, and subsite mapping of isozyme 1 and two members of the isozyme 2 subfamily using p-nitrophenylated maltooligosaccharide substrates (PMID 1390923).
  - forward direction; tissue germ; pH 5.5, 30 °C; kcat 6.5 s^-1, Km(o-Nitrophenylmaltoside) 0.009 M, concentration(unknown compound) 3.4e-05 M, concentration(o-Nitrophenylmaltoside) 8e-05 M

Reaction: H2O + o-Nitrophenylmaltoside <-> Maltose + o-Nitrophenol (SABIO-RK)